One subsystem of OptFlux repository model iAK692, a genome-scale metabolic model of an organism that the file does not name: 110 reactions and 113 genes.

1. SP0188, EC 2.3.1.47
   pimeloyl-CoA + L-alanine + H+ <-> CO2 + CoA + 7-keto-8-aminopelargonate  (cytosol)
   Genes: SPLC1_S170930 or SPLC1_S082740

2. SP0189, EC 6.3.3.3
   CO2 + 7,8-diaminopelargonate + ATP -> dethiobiotin + phosphate + ADP + 3 H+  (cytosol)
   Genes: SPLC1_S208310

3. SP0190, EC 2.8.1.6
   dethiobiotin + 2 S-adenosyl-L-methionine + sulfur -> biotin + 2 5'-deoxyadenosine + 2 L-methionine  (cytosol)
   Genes: SPLC1_S180050

4. SP0196, EC 3.5.4.25
   3 H2O + GTP -> diphosphate + 2,5-diamino-6-(ribosylamino)-4-(3H)-pyrimidinone 5'-phosphate + formate + 2 H+  (cytosol)
   Genes: SPLC1_S630020 or SPLC1_S051980

5. SP0197, EC 3.5.4.26
   H2O + 2,5-diamino-6-(ribosylamino)-4-(3H)-pyrimidinone 5'-phosphate + H+ -> 5-amino-6-(5'-phosphoribosylamino)uracil + NH4+  (cytosol)
   Genes: SPLC1_S521120

6. SP0198, EC 1.1.1.193
   5-amino-6-(5'-phosphoribosylamino)uracil + NADPH + H+ -> 5-amino-6-(5'-phosphoribitylamino)uracil + NADP+  (cytosol)
   Genes: SPLC1_S521120

7. SP0199
   5-amino-6-(5'-phosphoribitylamino)uracil + H2O -> 5-amino-6-ribitylamino-2,4(1H,3H)-pyrimidinedione + phosphate  (cytosol)
   Genes: unknown gene

8. SP0200, EC 2.5.1.9
   5-amino-6-ribitylamino-2,4(1H,3H)-pyrimidinedione + 3,4-dihydroxy-2-butanone-4-P -> 6,7-dimethyl-8-(1-D-ribityl)lumazine + phosphate + 2 H2O + H+  (cytosol)
   Genes: SPLC1_S040610 or SPLC1_S060820

9. SP0201, EC 2.5.1.9
   2 6,7-dimethyl-8-(1-D-ribityl)lumazine + H+ -> 5-amino-6-ribitylamino-2,4(1H,3H)-pyrimidinedione + riboflavin  (cytosol)
   Genes: SPLC1_S040610 or SPLC1_S060820

10. SP0203, EC 2.7.1.26
   riboflavin + ATP -> FMN + ADP + H+  (cytosol)
   Genes: SPLC1_S220270

11. SP0204, EC 2.7.7.2
   FMN + ATP -> FAD + diphosphate  (cytosol)
   Genes: SPLC1_S220270

12. SP0269, EC 1.5.1.29
   FMN + H+ + NADH -> FMNH2 + NAD+  (cytosol)
   Genes: SPLC1_S170790 or SPLC1_S206740

13. SP0270, EC 1.5.1.29
   FMN + H+ + NADPH -> FMNH2 + NADP+  (cytosol)
   Genes: SPLC1_S170790 or SPLC1_S206740

14. SP0263, EC 1.5.1.30
   NADPH + riboflavin + H+ -> NADP+ + reduced-riboflavin  (cytosol)
   Genes: SPLC1_S170790 or SPLC1_S206740

15. SP0264, EC 1.5.1.30
   NADH + riboflavin + H+ -> NAD+ + reduced-riboflavin  (cytosol)
   Genes: SPLC1_S170790 or SPLC1_S206740

16. SP0202, EC 4.1.99.12
   D-ribulose-5-phosphate -> 3,4-dihydroxy-2-butanone-4-P + formate + H+  (cytosol)
   Genes: unknown gene

17. SP0205, EC 3.1.3.2
   NADP+ + H2O <-> phosphate + NAD+  (cytosol)
   Genes: SPLC1_S543010

18. SP0207, EC 1.2.1.70
   L-glutamyl-tRNAGlu + NADPH + H+ -> glutamate-1-semialdehyde + NADP+ + tRNAGlu  (cytosol)
   Genes: SPLC1_S081030

19. SP0208, EC 5.4.3.8
   glutamate-1-semialdehyde <-> 5-amino-levulinate  (cytosol)
   Genes: SPLC1_S550770

20. SP0209, EC 4.2.1.24
   2 5-amino-levulinate -> 2 H2O + porphobilinogen + H+  (cytosol)
   Genes: SPLC1_S040750

21. SP0210, EC 2.5.1.61
   H2O + 4 porphobilinogen -> 4 NH4+ + hydroxymethylbilane  (cytosol)
   Genes: SPLC1_S260960

22. SP0211, EC 4.2.1.75
   hydroxymethylbilane -> uroporphyrinogen-III + H2O  (cytosol)
   Genes: SPLC1_S270280

23. SP0182, EC 2.1.1.107
   uroporphyrinogen-III + S-adenosyl-L-methionine -> S-adenosyl-L-homocysteine + precorrin-1 + H+  (cytosol)
   Genes: SPLC1_S011380 or SPLC1_S270280

24. SP0183, EC 2.1.1.107
   S-adenosyl-L-methionine + precorrin-1 -> S-adenosyl-L-homocysteine + precorrin-2  (cytosol)
   Genes: SPLC1_S011380 or SPLC1_S270280

25. SP0184
   precorrin-2 + NAD+ -> H+ + NADH + sirohydrochlorin  (cytosol)
   Genes: SPLC1_S011380 or SPLC1_S270280

26. SP0185
   Fe2+ + sirohydrochlorin -> 3 H+ + siroheme  (cytosol)
   Genes: SPLC1_S011380 or SPLC1_S270280

27. SP0192, EC 4.1.1.37
   uroporphyrinogen-III + 4 H+ -> 4 CO2 + coproporphyrinogen III  (cytosol)
   Genes: SPLC1_S204580

28. SP0191, EC 1.3.3.3
   coproporphyrinogen III + O2 + 2 H+ -> protoporphyrinogen IX + 2 CO2 + 2 H2O  (cytosol)
   Genes: SPLC1_S032190

29. SP0193, EC 1.3.3.4
   protoporphyrinogen IX + 3 O2 -> protoporphyrin IX + 3 H2O2  (cytosol)
   Genes: SPLC1_S031750 Closed in the default model.

30. SP0195, EC 4.99.1.1
   Fe2+ + protoporphyrin IX -> 2 H+ + protoheme IX  (cytosol)
   Genes: SPLC1_S260550 or SPLC1_S533360

31. SP0194, EC 1.3.3.4
   3 fumarate + protoporphyrinogen IX -> protoporphyrin IX + 3 succinate  (cytosol)
   Genes: SPLC1_S031750

32. SP0212, EC 3.5.4.16
   GTP + H2O -> formate + 7,8-dihydroneopterin 3'-triphosphate + H+  (cytosol)
   Genes: SPLC1_S370840 or SPLC1_S541290 or SPLC1_S501130

33. SP0214, EC 3.6.1.-
   7,8-dihydroneopterin 3'-triphosphate + H2O -> dihydroneopterin-phosphate + diphosphate + 2 H+  (cytosol)
   Genes: SPLC1_S271500 or SPLC1_S300410 or SPLC1_S310370 or SPLC1_S361020 or SPLC1_S410900 or SPLC1_S510200 or SPLC1_S510190 or SPLC1_S031510 or SPLC1_S030400 or SPLC1_S061590 or SPLC1_S101650 or SPLC1_S203190 or SPLC1_S203270 or SPLC1_S200850

34. SP0215, EC 3.6.1.-
   dihydroneopterin-phosphate + H2O -> dihydro-neo-pterin + phosphate  (cytosol)
   Genes: SPLC1_S271500 or SPLC1_S300410 or SPLC1_S310370 or SPLC1_S361020 or SPLC1_S410900 or SPLC1_S510200 or SPLC1_S510190 or SPLC1_S031510 or SPLC1_S030400 or SPLC1_S061590 or SPLC1_S101650 or SPLC1_S203190 or SPLC1_S203270 or SPLC1_S200850

35. SP0216, EC 4.1.2.25
   dihydro-neo-pterin -> glycolaldehyde + 6-hydroxymethyl-dihydropterin  (cytosol)
   Genes: SPLC1_S041420

36. SP0217, EC 2.7.6.3
   6-hydroxymethyl-dihydropterin + ATP -> 2-amino-4-hydroxy-6-hydroxymethyl-7,8-dihydropteridine-diphosphate + AMP + H+  (cytosol)
   Genes: SPLC1_S271490

37. SP0220, EC 2.5.1.15
   p-aminobenzoate + 2-amino-4-hydroxy-6-hydroxymethyl-7,8-dihydropteridine-diphosphate -> 7,8-dihydropteroate + diphosphate  (cytosol)
   Genes: SPLC1_S500470

38. SP0221, EC 6.3.2.12
   L-glutamate + 7,8-dihydropteroate + ATP -> 7,8-dihydrofolate + phosphate + ADP + H+  (cytosol)
   Genes: SPLC1_S510420

39. SP0222, EC 1.5.1.3
   NADPH + 7,8-dihydrofolate <-> NADP+ + tetrahydrofolate  (cytosol)
   Genes: unknown gene

40. SP0218, EC 2.6.1.85
   L-glutamine + chorismate -> L-glutamate + 4-amino-4-deoxychorismate  (cytosol)
   Genes: SPLC1_S041140

41. SP0219, EC 4.1.3.38
   4-amino-4-deoxychorismate -> p-aminobenzoate + pyruvate + H+  (cytosol)
   Genes: SPLC1_S020090

42. SP0226, EC 2.2.1.7
   pyruvate + D-glyceraldehyde-3-phosphate + H+ -> 1-deoxy-D-xylulose 5-phosphate + CO2  (cytosol)
   Genes: SPLC1_S207620 or SPLC1_S041690 or SPLC1_S532800

43. SP0227, EC 1.1.1.267
   1-deoxy-D-xylulose 5-phosphate + NADPH + H+ -> 2-C-methyl-D-erythritol-4-phosphate + NADP+  (cytosol)
   Genes: SPLC1_S310410

44. SP0229, EC 2.7.7.60
   2-C-methyl-D-erythritol-4-phosphate + CTP + H+ -> 4-(cytidine 5'-diphospho)-2-C-methyl-D-erythritol + diphosphate  (cytosol)
   Genes: SPLC1_S510940

45. SP0230, EC 2.7.1.148
   4-(cytidine 5'-diphospho)-2-C-methyl-D-erythritol + ATP -> 2-phospho-4-(cytidine 5'-diphospho)-2-C-methyl-D-erythritol + ADP + H+  (cytosol)
   Genes: SPLC1_S051410

46. SP0231, EC 4.6.1.12
   2-phospho-4-(cytidine 5'-diphospho)-2-C-methyl-D-erythritol -> 2-C-methyl-D-erythritol-2,4-cyclodiphosphate + CMP  (cytosol)
   Genes: SPLC1_S551030

47. SP0232, EC 1.17.4.3
   2-C-methyl-D-erythritol-2,4-cyclodiphosphate + 2 reduced ferredoxin -> 1-hydroxy-2-methyl-2-(E)-butenyl 4-diphosphate + H2O + 2 oxidized ferredoxin  (cytosol)
   Genes: SPLC1_S205000

48. SP0233, EC 1.17.1.2
   1-hydroxy-2-methyl-2-(E)-butenyl 4-diphosphate + NADPH + H+ -> Delta3-isopentenyl-PP + NADP+ + H2O  (cytosol)
   Genes: SPLC1_S560180

49. SP0235, EC 5.3.3.2
   Delta3-isopentenyl-PP <-> dimethylallyl-PP  (cytosol)
   Genes: SPLC1_S220400

50. SP0236, EC 2.5.1.1
   dimethylallyl-PP + Delta3-isopentenyl-PP -> diphosphate + geranyl-PP  (cytosol)
   Genes: SPLC1_S600230

51. SP0237, EC 2.5.1.10
   geranyl-PP + Delta3-isopentenyl-PP -> diphosphate + trans,trans-farnesyl-diphosphate  (cytosol)
   Genes: SPLC1_S600230

52. SP0238, EC 2.5.1.31
   trans,trans-farnesyl-diphosphate + Delta3-isopentenyl-PP -> undecaprenyl-diphosphate + diphosphate  (cytosol)
   Genes: SPLC1_S031390

53. SP0234, EC 1.17.1.2
   1-hydroxy-2-methyl-2-(E)-butenyl 4-diphosphate + NADPH + H+ -> dimethylallyl-PP + NADP+ + H2O  (cytosol)
   Genes: SPLC1_S560180

54. SP0228, EC 1.1.1.267
   1-deoxy-D-xylulose 5-phosphate + NADH + H+ -> 2-C-methyl-D-erythritol-4-phosphate + NAD+  (cytosol)
   Genes: SPLC1_S310410

55. SP0267, EC 6.3.2.2
   L-cysteine + L-glutamate + ATP -> L-gamma-glutamylcysteine + phosphate + ADP + H+  (cytosol)
   Genes: SPLC1_S361150

56. SP0268, EC 6.3.2.3
   glycine + L-gamma-glutamylcysteine + ATP -> reduced-glutathione + phosphate + ADP + H+  (cytosol)
   Genes: SPLC1_S531620

57. SP0266, EC 1.8.1.7
   oxidized-glutathione + H+ + NADPH <-> 2 reduced-glutathione + NADP+  (cytosol)
   Genes: SPLC1_S230930

58. SP0223, EC 2.1.2.11
   5,10-methylene-THF + 2-oxoisovalerate + H2O -> tetrahydrofolate + 2-dehydropantoate  (cytosol)
   Genes: SPLC1_S410950

59. SP0224, EC 1.1.1.169
   2-dehydropantoate + NADPH + H+ -> L-pantoate + NADP+  (cytosol)
   Genes: SPLC1_S532280 or SPLC1_S190170

60. SP0225, EC 6.3.2.1
   beta-alanine + L-pantoate + ATP -> (R)-pantothenate + diphosphate + AMP + H+  (cytosol)
   Genes: SPLC1_S510680

61. SP0177, EC 2.7.1.33
   (R)-pantothenate + ATP -> D-4'-phosphopantothenate + ADP + H+  (cytosol)
   Genes: SPLC1_S511050

62. SP0178, EC 6.3.2.5
   D-4'-phosphopantothenate + L-cysteine + CTP -> R-4'-phosphopantothenoyl-L-cysteine + diphosphate + CMP + H+  (cytosol)
   Genes: SPLC1_S041310

63. SP0179, EC 4.1.1.36
   R-4'-phosphopantothenoyl-L-cysteine -> pantetheine 4'-phosphate + CO2  (cytosol)
   Genes: SPLC1_S041310

64. SP0180, EC 2.7.7.3
   pantetheine 4'-phosphate + ATP + H+ -> dephospho-CoA + diphosphate  (cytosol)
   Genes: SPLC1_S600340

65. SP0181, EC 2.7.1.24
   dephospho-CoA + ATP -> CoA + ADP + H+  (cytosol)
   Genes: SPLC1_S101070

66. SP0242, EC 2.7.4.7
   hydroxymethylpyrimidine-phosphate + ATP -> 4-amino-5-hydroxymethyl-2-methylpyrimidine-pyrophosphate + ADP  (cytosol)
   Genes: unknown gene

67. SP0246, EC 2.7.4.16
   thiamine-phosphate + ATP -> thiamine-diphosphate + ADP  (cytosol)
   Genes: SPLC1_S532090

68. SP0247, EC 4.1.1.71
   alpha-ketoglutarate + H+ -> succinate-semialdehyde + CO2  (cytosol)
   Genes: SPLC1_S530050

69. SP0249, EC 5.4.4.2
   chorismate <-> isochorismate  (cytosol)
   Genes: SPLC1_S532110 or SPLC1_S532080

70. SP0248, EC 2.2.1.9
   alpha-ketoglutarate + isochorismate + 2 H+ -> 2-succinyl-6-hydroxy-2,4-cyclohexadiene-1-carboxylate + CO2  (cytosol)
   Genes: SPLC1_S530050

71. SP0250, EC 4.2.1.113
   2-succinyl-6-hydroxy-2,4-cyclohexadiene-1-carboxylate -> O-succinylbenzoate + H2O  (cytosol)
   Genes: SPLC1_S230280

72. SP0251, EC 6.2.1.26
   ATP + O-succinylbenzoate + CoA -> AMP + diphosphate + O-succinylbenzoyl-CoA  (cytosol)
   Genes: SPLC1_S520490

73. SP0252, EC 4.1.3.36
   O-succinylbenzoyl-CoA + H+ -> CoA + 1,4-dihydroxy-2-naphthoate  (cytosol)
   Genes: SPLC1_S510640

74. SP0253, EC 2.5.1.-
   all-trans-octaprenyl-diphosphate + 1,4-dihydroxy-2-naphthoate -> demethylmenaquinone-8 + diphosphate + CO2 + H+  (cytosol)
   Genes: SPLC1_S542330 or SPLC1_S532050 or SPLC1_S190110 or SPLC1_S490260 or SPLC1_S102580 or SPLC1_S080080

75. SP0595, EC 2.5.1.-
   1,4-dihydroxy-2-naphthoate + phytyl-PP -> demethylphylloquinone + CO2 + diphosphate  (cytosol)
   Genes: SPLC1_S542330 or SPLC1_S532050 or SPLC1_S190110 or SPLC1_S490260 or SPLC1_S102580 or SPLC1_S080080

76. SP0596, EC 2.1.1.-
   demethylphylloquinone + S-adenosyl-L-methionine -> phylloquinone + S-adenosyl-L-homocysteine  (cytosol)
   Genes: SPLC1_S207430 or SPLC1_S240370

77. SP0254, EC 4.1.3.40
   chorismate -> 4-hydroxybenzoate + pyruvate  (cytosol)
   Genes: SPLC1_S532300

78. SP0239, EC 2.5.1.-
   all-trans-octaprenyl-diphosphate + 4-hydroxybenzoate -> 3-octaprenyl-4-hydroxybenzoate + diphosphate  (cytosol)
   Genes: SPLC1_S542330 or SPLC1_S532050 or SPLC1_S190110 or SPLC1_S490260 or SPLC1_S102580 or SPLC1_S080080

79. SP0240
   3-octaprenyl-4-hydroxybenzoate + H+ -> 2-octaprenylphenol + CO2  (cytosol)
   Genes: SPLC1_S410940 or SPLC1_S102280

80. SP0241
   2-octaprenylphenol + O2 + 2 H+ -> 2-octaprenyl-6-hydroxyphenol + H2O  (cytosol)
   Genes: unknown gene

81. SP0187
   2-octaprenyl-6-hydroxyphenol + S-adenosyl-L-methionine -> S-adenosyl-L-homocysteine + 2-octaprenyl-6-methoxyphenol + H+  (cytosol)
   Genes: unknown gene

82. SP0277, EC 1.14.13.-
   2-octaprenyl-6-methoxyphenol + O2 + 4 H+ -> 2-octaprenyl-6-methoxy-1,4-benzoquinone + H2O  (cytosol)
   Genes: SPLC1_S030600 or SPLC1_S103180 or SPLC1_S180020

83. SP0186, EC 2.1.1.-
   2-octaprenyl-6-methoxy-1,4-benzoquinone + S-adenosyl-L-methionine -> S-adenosyl-L-homocysteine + 2-octaprenyl-3-methyl-6-methoxy-1,4-benzoquinone + H+  (cytosol)
   Genes: SPLC1_S207430 or SPLC1_S240370

84. SP0276
   2-octaprenyl-3-methyl-6-methoxy-1,4-benzoquinone + O2 + H+ -> 3-demethylubiquinone-8 + H2O  (cytosol)
   Genes: SPLC1_S030600 or SPLC1_S103180

85. SP0255, EC 1.4.3.16
   O2 + L-aspartate -> H2O2 + iminoaspartate + H+  (cytosol)
   Genes: SPLC1_S202450 Closed in the default model.

86. SP0256, EC 4.1.99.-
   iminoaspartate + dihydroxy-acetone-phosphate -> quinolinate + phosphate + 2 H2O  (cytosol)
   Genes: SPLC1_S370380 Closed in the default model.

87. SP0257, EC 2.4.2.19
   5-phosphoribosyl 1-pyrophosphate + quinolinate + 2 H+ -> CO2 + diphosphate + nicotinate-mononucleotide  (cytosol)
   Genes: SPLC1_S081360

88. SP0258, EC 2.4.2.11
   nicotinate + 5-phosphoribosyl 1-pyrophosphate + H+ <-> nicotinate-mononucleotide + diphosphate  (cytosol)
   Genes: SPLC1_S500870

89. SP0259, EC 2.4.2.21
   dimethylbenzimidazole + nicotinate-mononucleotide -> nicotinate + alpha-ribazole-5'-P + H+  (cytosol)
   Genes: SPLC1_S031920

90. SP0260, EC 3.1.3.73
   H2O + alpha-ribazole-5'-P -> alpha-ribazole + phosphate  (cytosol)
   Genes: SPLC1_S531410

91. SP0533, EC 2.7.8.26
   adenosylcobinamide-GDP + alpha-ribazole -> GMP + coenzymeB12 + H+  (cytosol)
   Genes: SPLC1_S102120

92. SP0534, EC 2.5.1.17
   cob(I)alamin + ATP + H+ <-> triphosphate + coenzymeB12  (cytosol)
   Genes: SPLC1_S040990

93. SP0261
   FAD + NADH + H+ -> FADH2 + NAD+  (cytosol)
   Genes: SPLC1_S170790 or SPLC1_S206740

94. SP0262
   FAD + NADPH + H+ -> FADH2 + NADP+  (cytosol)
   Genes: SPLC1_S170790 or SPLC1_S206740

95. SP0265
   FADH2 + 2 Fe3+ -> FAD + 2 Fe2+ + 2 H+  (cytosol)
   Genes: SPLC1_S170790 or SPLC1_S206740

96. SP0271, EC 3.6.1.40
   H2O + guanosine-3'-diphosphate-5'-triphosphate -> phosphate + guanosine-5'-diphosphate,3'-diphosphate  (cytosol)
   Genes: SPLC1_S171500

97. SP0274, EC 3.1.7.2
   guanosine-5'-diphosphate,3'-diphosphate + H2O -> diphosphate + GDP  (cytosol)
   Genes: SPLC1_S031700

98. SP0272, EC 2.7.6.5
   ATP + GDP -> AMP + guanosine-5'-diphosphate,3'-diphosphate + 2 H+  (cytosol)
   Genes: SPLC1_S032800 or SPLC1_S031700 Closed in the default model.

99. SP0273, EC 2.7.6.5
   ATP + GTP -> AMP + guanosine-5'-diphosphate,3'-diphosphate + 2 H+  (cytosol)
   Genes: SPLC1_S032800 or SPLC1_S031700

100. SP0275, EC 2.7.1.23
   NAD+ + ATP -> NADP+ + ADP + H+  (cytosol)
   Genes: SPLC1_S530390 or SPLC1_S510120

101. SP0278, EC 6.3.5.1
   ATP + NADH + L-glutamine + H2O -> L-glutamate + AMP + diphosphate + NAD+  (cytosol)
   Genes: SPLC1_S205680

102. SP0531, EC 6.3.1.10
   adenosyl-cobyrate + ATP + (R)-1-amino-2-propanol O-2-phosphate -> ADP + adenosyl-cobinamide-phosphate + phosphate + 2 H+  (cytosol)
   Genes: SPLC1_S220380 or SPLC1_S500920

103. SP0532, EC 2.7.7.62
   adenosyl-cobinamide-phosphate + GTP + H+ -> adenosylcobinamide-GDP + diphosphate  (cytosol)
   Genes: SPLC1_S220380 or SPLC1_S500920

104. SP0597, EC 1.3.1.-
   geranylgeranyl-diphosphate + NADPH + H+ -> dihydrogeranylgeranyl-PP + NADP+  (cytosol)
   Genes: SPLC1_S041300

105. SP0598, EC 1.3.1.-
   dihydrogeranylgeranyl-PP + NADPH + H+ -> tetrahydrogeranylgeranyl-PP + NADP+  (cytosol)
   Genes: SPLC1_S041300

106. SP0599, EC 1.3.1.-
   tetrahydrogeranylgeranyl-PP + NADPH + H+ -> phytyl-PP + NADP+  (cytosol)
   Genes: SPLC1_S041300

107. SP0600, EC 1.13.11.27
   p-hydroxyphenylpyruvate + O2 -> CO2 + homogentisate  (cytosol)
   Genes: SPLC1_S102310

108. SP0601
   homogentisate + nonaprenyl-diphosphate + 3 H+ -> 2-methyl-6-solanyl-1,4-benzoquinone + CO2 + diphosphate  (cytosol)
   Genes: unknown gene

109. SP0602, EC 2.1.1.-
   2-methyl-6-solanyl-1,4-benzoquinone + S-adenosyl-L-methionine -> plastoquinone-9 + S-adenosyl-L-homocysteine + 5 H+  (cytosol)
   Genes: SPLC1_S204800 or SPLC1_S207430 or SPLC1_S240370

110. SP0683, EC 1.6.1.2
   NAD+ + NADPH <-> NADH + NADP+  (cytosol)
   Genes: SPLC1_S102450 or SPLC1_S102460 or SPLC1_S102470

Genes: SPLC1_S511050, SPLC1_S041310, SPLC1_S600340, SPLC1_S101070, SPLC1_S011380, SPLC1_S270280, SPLC1_S207430, SPLC1_S240370, SPLC1_S170930, SPLC1_S082740, SPLC1_S208310, SPLC1_S180050, SPLC1_S032190, SPLC1_S204580, SPLC1_S031750, SPLC1_S260550, SPLC1_S533360, SPLC1_S630020, SPLC1_S051980, SPLC1_S521120, SPLC1_S040610, SPLC1_S060820, SPLC1_S220270, SPLC1_S543010, SPLC1_S081030, SPLC1_S550770, SPLC1_S040750, SPLC1_S260960, SPLC1_S370840, SPLC1_S541290, SPLC1_S501130, SPLC1_S271500, SPLC1_S300410, SPLC1_S310370, SPLC1_S361020, SPLC1_S410900, SPLC1_S510200, SPLC1_S510190, SPLC1_S031510, SPLC1_S030400, SPLC1_S061590, SPLC1_S101650, SPLC1_S203190, SPLC1_S203270, SPLC1_S200850, SPLC1_S041420, SPLC1_S271490, SPLC1_S041140, SPLC1_S020090, SPLC1_S500470, SPLC1_S510420, SPLC1_S410950, SPLC1_S532280, SPLC1_S190170, SPLC1_S510680, SPLC1_S207620, SPLC1_S041690, SPLC1_S532800, SPLC1_S310410, SPLC1_S510940, SPLC1_S051410, SPLC1_S551030, SPLC1_S205000, SPLC1_S560180, SPLC1_S220400, SPLC1_S600230, SPLC1_S031390, SPLC1_S542330, SPLC1_S532050, SPLC1_S190110, SPLC1_S490260, SPLC1_S102580, SPLC1_S080080, SPLC1_S410940, SPLC1_S102280, SPLC1_S532090, SPLC1_S530050, SPLC1_S532110, SPLC1_S532080, SPLC1_S230280, SPLC1_S520490, SPLC1_S510640, SPLC1_S532300, SPLC1_S202450, SPLC1_S370380, SPLC1_S081360, SPLC1_S500870, SPLC1_S031920, SPLC1_S531410, SPLC1_S170790, SPLC1_S206740, SPLC1_S230930, SPLC1_S361150, SPLC1_S531620, SPLC1_S171500, SPLC1_S032800, SPLC1_S031700, SPLC1_S530390, SPLC1_S510120, SPLC1_S030600, SPLC1_S103180, SPLC1_S180020, SPLC1_S205680, SPLC1_S220380, SPLC1_S500920, SPLC1_S102120, SPLC1_S040990, SPLC1_S041300, SPLC1_S102310, SPLC1_S204800, SPLC1_S102450, SPLC1_S102460, SPLC1_S102470

Subsystem: Cofactor and Prosthetic Group Biosynthesis